Organism: not recorded

Reactions catalysed:
nicotinate β-D-ribonucleotide + Adenosine diphosphate <= Nicotinate D-ribonucleoside + Adenosine triphosphate

Enzyme or complex: Nicotinate riboside kinase (MGC83711 protein, nmrk1, UniProt Q6NRL9)